2,2',3',4,4',5-hexachlorobiphenyl (part 9 of 17)
Mus musculus, Comparative Toxicogenomics Database, MeSH C029790

- [2,4,4'-trichlorobiphenyl co-treated with 2,5,2',5'-tetrachlorobiphenyl co-treated with 2,4,5,2',5'-pentachlorobiphenyl co-treated with 2,2',3',4,4',5-hexachlorobiphenyl co-treated with 2,4,5,2',4',5'-hexachlorobiphenyl co-treated with PCB 180] results in decreased expression of LMNTD2 mRNA (PMID 25510870)
- [2,4,4'-trichlorobiphenyl co-treated with 2,5,2',5'-tetrachlorobiphenyl co-treated with 2,4,5,2',5'-pentachlorobiphenyl co-treated with 2,2',3',4,4',5-hexachlorobiphenyl co-treated with 2,4,5,2',4',5'-hexachlorobiphenyl co-treated with PCB 180] results in decreased expression of LOXHD1 mRNA (PMID 25510870)
- [2,4,4'-trichlorobiphenyl co-treated with 2,5,2',5'-tetrachlorobiphenyl co-treated with 2,4,5,2',5'-pentachlorobiphenyl co-treated with 2,2',3',4,4',5-hexachlorobiphenyl co-treated with 2,4,5,2',4',5'-hexachlorobiphenyl co-treated with PCB 180] results in increased expression of LPAR2 mRNA (PMID 25510870)
- [2,4,4'-trichlorobiphenyl co-treated with 2,5,2',5'-tetrachlorobiphenyl co-treated with 2,4,5,2',5'-pentachlorobiphenyl co-treated with 2,2',3',4,4',5-hexachlorobiphenyl co-treated with 2,4,5,2',4',5'-hexachlorobiphenyl co-treated with PCB 180] affects the expression of LRBA mRNA (PMID 25510870)
- [2,4,4'-trichlorobiphenyl co-treated with 2,5,2',5'-tetrachlorobiphenyl co-treated with 2,4,5,2',5'-pentachlorobiphenyl co-treated with 2,2',3',4,4',5-hexachlorobiphenyl co-treated with 2,4,5,2',4',5'-hexachlorobiphenyl co-treated with PCB 180] results in decreased expression of LRRC26 mRNA (PMID 25510870)
- [2,4,4'-trichlorobiphenyl co-treated with 2,5,2',5'-tetrachlorobiphenyl co-treated with 2,4,5,2',5'-pentachlorobiphenyl co-treated with 2,2',3',4,4',5-hexachlorobiphenyl co-treated with 2,4,5,2',4',5'-hexachlorobiphenyl co-treated with PCB 180] results in decreased expression of LRRC34 mRNA (PMID 25510870)
- [2,4,4'-trichlorobiphenyl co-treated with 2,5,2',5'-tetrachlorobiphenyl co-treated with 2,4,5,2',5'-pentachlorobiphenyl co-treated with 2,2',3',4,4',5-hexachlorobiphenyl co-treated with 2,4,5,2',4',5'-hexachlorobiphenyl co-treated with PCB 180] results in decreased expression of LRRC37A mRNA (PMID 25510870)
- [2,4,4'-trichlorobiphenyl co-treated with 2,5,2',5'-tetrachlorobiphenyl co-treated with 2,4,5,2',5'-pentachlorobiphenyl co-treated with 2,2',3',4,4',5-hexachlorobiphenyl co-treated with 2,4,5,2',4',5'-hexachlorobiphenyl co-treated with PCB 180] results in increased expression of LRRC55 mRNA (PMID 25510870)
- [2,4,4'-trichlorobiphenyl co-treated with 2,5,2',5'-tetrachlorobiphenyl co-treated with 2,4,5,2',5'-pentachlorobiphenyl co-treated with 2,2',3',4,4',5-hexachlorobiphenyl co-treated with 2,4,5,2',4',5'-hexachlorobiphenyl co-treated with PCB 180] results in increased expression of LRRC72 mRNA (PMID 25510870)
- [2,4,4'-trichlorobiphenyl co-treated with 2,5,2',5'-tetrachlorobiphenyl co-treated with 2,4,5,2',5'-pentachlorobiphenyl co-treated with 2,2',3',4,4',5-hexachlorobiphenyl co-treated with 2,4,5,2',4',5'-hexachlorobiphenyl co-treated with PCB 180] results in increased expression of LRRN3 mRNA (PMID 25510870)
- [2,4,4'-trichlorobiphenyl co-treated with 2,5,2',5'-tetrachlorobiphenyl co-treated with 2,4,5,2',5'-pentachlorobiphenyl co-treated with 2,2',3',4,4',5-hexachlorobiphenyl co-treated with 2,4,5,2',4',5'-hexachlorobiphenyl co-treated with PCB 180] results in decreased expression of LRRTM3 mRNA (PMID 25510870)
- [2,4,4'-trichlorobiphenyl co-treated with 2,5,2',5'-tetrachlorobiphenyl co-treated with 2,4,5,2',5'-pentachlorobiphenyl co-treated with 2,2',3',4,4',5-hexachlorobiphenyl co-treated with 2,4,5,2',4',5'-hexachlorobiphenyl co-treated with PCB 180] results in decreased expression of LTA mRNA (PMID 25510870)
- [2,4,4'-trichlorobiphenyl co-treated with 2,5,2',5'-tetrachlorobiphenyl co-treated with 2,4,5,2',5'-pentachlorobiphenyl co-treated with 2,2',3',4,4',5-hexachlorobiphenyl co-treated with 2,4,5,2',4',5'-hexachlorobiphenyl co-treated with PCB 180] results in increased expression of LTN1 mRNA (PMID 25510870)
- [2,4,4'-trichlorobiphenyl co-treated with 2,5,2',5'-tetrachlorobiphenyl co-treated with 2,4,5,2',5'-pentachlorobiphenyl co-treated with 2,2',3',4,4',5-hexachlorobiphenyl co-treated with 2,4,5,2',4',5'-hexachlorobiphenyl co-treated with PCB 180] results in decreased expression of LURAP1 mRNA (PMID 25510870)
- [2,4,4'-trichlorobiphenyl co-treated with 2,5,2',5'-tetrachlorobiphenyl co-treated with 2,4,5,2',5'-pentachlorobiphenyl co-treated with 2,2',3',4,4',5-hexachlorobiphenyl co-treated with 2,4,5,2',4',5'-hexachlorobiphenyl co-treated with PCB 180] results in increased expression of LURAP1L mRNA (PMID 25510870)
- [2,4,4'-trichlorobiphenyl co-treated with 2,5,2',5'-tetrachlorobiphenyl co-treated with 2,4,5,2',5'-pentachlorobiphenyl co-treated with 2,2',3',4,4',5-hexachlorobiphenyl co-treated with 2,4,5,2',4',5'-hexachlorobiphenyl co-treated with PCB 180] results in decreased expression of LYNX1 mRNA (PMID 25510870)
- [2,4,4'-trichlorobiphenyl co-treated with 2,5,2',5'-tetrachlorobiphenyl co-treated with 2,4,5,2',5'-pentachlorobiphenyl co-treated with 2,2',3',4,4',5-hexachlorobiphenyl co-treated with 2,4,5,2',4',5'-hexachlorobiphenyl co-treated with PCB 180] results in decreased expression of LYPD1 mRNA (PMID 25510870)
- [2,4,4'-trichlorobiphenyl co-treated with 2,5,2',5'-tetrachlorobiphenyl co-treated with 2,4,5,2',5'-pentachlorobiphenyl co-treated with 2,2',3',4,4',5-hexachlorobiphenyl co-treated with 2,4,5,2',4',5'-hexachlorobiphenyl co-treated with PCB 180] results in increased expression of MAB21L1 mRNA (PMID 25510870)
- [2,4,4'-trichlorobiphenyl co-treated with 2,5,2',5'-tetrachlorobiphenyl co-treated with 2,4,5,2',5'-pentachlorobiphenyl co-treated with 2,2',3',4,4',5-hexachlorobiphenyl co-treated with 2,4,5,2',4',5'-hexachlorobiphenyl co-treated with PCB 180] results in increased expression of MAB21L2 mRNA (PMID 25510870)
- [2,4,4'-trichlorobiphenyl co-treated with 2,5,2',5'-tetrachlorobiphenyl co-treated with 2,4,5,2',5'-pentachlorobiphenyl co-treated with 2,2',3',4,4',5-hexachlorobiphenyl co-treated with 2,4,5,2',4',5'-hexachlorobiphenyl co-treated with PCB 180] results in decreased expression of MACROD1 mRNA (PMID 25510870)
- [2,4,4'-trichlorobiphenyl co-treated with 2,5,2',5'-tetrachlorobiphenyl co-treated with 2,4,5,2',5'-pentachlorobiphenyl co-treated with 2,2',3',4,4',5-hexachlorobiphenyl co-treated with 2,4,5,2',4',5'-hexachlorobiphenyl co-treated with PCB 180] results in decreased expression of MACROD2 mRNA (PMID 25510870)
- [2,4,4'-trichlorobiphenyl co-treated with 2,5,2',5'-tetrachlorobiphenyl co-treated with 2,4,5,2',5'-pentachlorobiphenyl co-treated with 2,2',3',4,4',5-hexachlorobiphenyl co-treated with 2,4,5,2',4',5'-hexachlorobiphenyl co-treated with PCB 180] results in increased expression of MAD2L1 mRNA (PMID 25510870)
- [2,4,4'-trichlorobiphenyl co-treated with 2,5,2',5'-tetrachlorobiphenyl co-treated with 2,4,5,2',5'-pentachlorobiphenyl co-treated with 2,2',3',4,4',5-hexachlorobiphenyl co-treated with 2,4,5,2',4',5'-hexachlorobiphenyl co-treated with PCB 180] results in increased expression of MAGEB16 mRNA (PMID 25510870)
- [2,4,4'-trichlorobiphenyl co-treated with 2,5,2',5'-tetrachlorobiphenyl co-treated with 2,4,5,2',5'-pentachlorobiphenyl co-treated with 2,2',3',4,4',5-hexachlorobiphenyl co-treated with 2,4,5,2',4',5'-hexachlorobiphenyl co-treated with PCB 180] results in increased expression of MAGI1 mRNA (PMID 25510870)
- [2,4,4'-trichlorobiphenyl co-treated with 2,5,2',5'-tetrachlorobiphenyl co-treated with 2,4,5,2',5'-pentachlorobiphenyl co-treated with 2,2',3',4,4',5-hexachlorobiphenyl co-treated with 2,4,5,2',4',5'-hexachlorobiphenyl co-treated with PCB 180] results in increased expression of MAGIX mRNA (PMID 25510870)
- [2,4,4'-trichlorobiphenyl co-treated with 2,5,2',5'-tetrachlorobiphenyl co-treated with 2,4,5,2',5'-pentachlorobiphenyl co-treated with 2,2',3',4,4',5-hexachlorobiphenyl co-treated with 2,4,5,2',4',5'-hexachlorobiphenyl co-treated with PCB 180] results in decreased expression of MAL2 mRNA (PMID 25510870)
- [2,4,4'-trichlorobiphenyl co-treated with 2,5,2',5'-tetrachlorobiphenyl co-treated with 2,4,5,2',5'-pentachlorobiphenyl co-treated with 2,2',3',4,4',5-hexachlorobiphenyl co-treated with 2,4,5,2',4',5'-hexachlorobiphenyl co-treated with PCB 180] results in increased expression of MAMSTR mRNA (PMID 25510870)
- [2,4,4'-trichlorobiphenyl co-treated with 2,5,2',5'-tetrachlorobiphenyl co-treated with 2,4,5,2',5'-pentachlorobiphenyl co-treated with 2,2',3',4,4',5-hexachlorobiphenyl co-treated with 2,4,5,2',4',5'-hexachlorobiphenyl co-treated with PCB 180] results in decreased expression of MAN1A mRNA (PMID 25510870)
- [2,4,4'-trichlorobiphenyl co-treated with 2,5,2',5'-tetrachlorobiphenyl co-treated with 2,4,5,2',5'-pentachlorobiphenyl co-treated with 2,2',3',4,4',5-hexachlorobiphenyl co-treated with 2,4,5,2',4',5'-hexachlorobiphenyl co-treated with PCB 180] results in increased expression of MANBAL mRNA (PMID 25510870)
- [2,4,4'-trichlorobiphenyl co-treated with 2,5,2',5'-tetrachlorobiphenyl co-treated with 2,4,5,2',5'-pentachlorobiphenyl co-treated with 2,2',3',4,4',5-hexachlorobiphenyl co-treated with 2,4,5,2',4',5'-hexachlorobiphenyl co-treated with PCB 180] results in increased expression of MAP1B mRNA (PMID 25510870)
- [2,4,4'-trichlorobiphenyl co-treated with 2,5,2',5'-tetrachlorobiphenyl co-treated with 2,4,5,2',5'-pentachlorobiphenyl co-treated with 2,2',3',4,4',5-hexachlorobiphenyl co-treated with 2,4,5,2',4',5'-hexachlorobiphenyl co-treated with PCB 180] results in increased expression of MAP3K1 mRNA (PMID 25510870)
- [2,4,4'-trichlorobiphenyl co-treated with 2,5,2',5'-tetrachlorobiphenyl co-treated with 2,4,5,2',5'-pentachlorobiphenyl co-treated with 2,2',3',4,4',5-hexachlorobiphenyl co-treated with 2,4,5,2',4',5'-hexachlorobiphenyl co-treated with PCB 180] results in increased expression of MAP6 mRNA (PMID 25510870)
- [2,4,4'-trichlorobiphenyl co-treated with 2,5,2',5'-tetrachlorobiphenyl co-treated with 2,4,5,2',5'-pentachlorobiphenyl co-treated with 2,2',3',4,4',5-hexachlorobiphenyl co-treated with 2,4,5,2',4',5'-hexachlorobiphenyl co-treated with PCB 180] results in decreased expression of MAP7 mRNA (PMID 25510870)
- [2,4,4'-trichlorobiphenyl co-treated with 2,5,2',5'-tetrachlorobiphenyl co-treated with 2,4,5,2',5'-pentachlorobiphenyl co-treated with 2,2',3',4,4',5-hexachlorobiphenyl co-treated with 2,4,5,2',4',5'-hexachlorobiphenyl co-treated with PCB 180] results in decreased expression of MAP7D2 mRNA (PMID 25510870)
- [2,4,4'-trichlorobiphenyl co-treated with 2,5,2',5'-tetrachlorobiphenyl co-treated with 2,4,5,2',5'-pentachlorobiphenyl co-treated with 2,2',3',4,4',5-hexachlorobiphenyl co-treated with 2,4,5,2',4',5'-hexachlorobiphenyl co-treated with PCB 180] results in increased expression of MAP7D3 mRNA (PMID 25510870)
- [2,4,4'-trichlorobiphenyl co-treated with 2,5,2',5'-tetrachlorobiphenyl co-treated with 2,4,5,2',5'-pentachlorobiphenyl co-treated with 2,2',3',4,4',5-hexachlorobiphenyl co-treated with 2,4,5,2',4',5'-hexachlorobiphenyl co-treated with PCB 180] results in increased expression of MARCHF5 mRNA (PMID 25510870)
- [2,4,4'-trichlorobiphenyl co-treated with 2,5,2',5'-tetrachlorobiphenyl co-treated with 2,4,5,2',5'-pentachlorobiphenyl co-treated with 2,2',3',4,4',5-hexachlorobiphenyl co-treated with 2,4,5,2',4',5'-hexachlorobiphenyl co-treated with PCB 180] results in decreased expression of MAS1 mRNA (PMID 25510870)
- [2,4,4'-trichlorobiphenyl co-treated with 2,5,2',5'-tetrachlorobiphenyl co-treated with 2,4,5,2',5'-pentachlorobiphenyl co-treated with 2,2',3',4,4',5-hexachlorobiphenyl co-treated with 2,4,5,2',4',5'-hexachlorobiphenyl co-treated with PCB 180] results in increased expression of MASP2 mRNA (PMID 25510870)
- [2,4,4'-trichlorobiphenyl co-treated with 2,5,2',5'-tetrachlorobiphenyl co-treated with 2,4,5,2',5'-pentachlorobiphenyl co-treated with 2,2',3',4,4',5-hexachlorobiphenyl co-treated with 2,4,5,2',4',5'-hexachlorobiphenyl co-treated with PCB 180] results in increased expression of MBNL3 mRNA (PMID 25510870)
- [2,4,4'-trichlorobiphenyl co-treated with 2,5,2',5'-tetrachlorobiphenyl co-treated with 2,4,5,2',5'-pentachlorobiphenyl co-treated with 2,2',3',4,4',5-hexachlorobiphenyl co-treated with 2,4,5,2',4',5'-hexachlorobiphenyl co-treated with PCB 180] results in increased expression of MBOAT4 mRNA (PMID 25510870)
- [2,4,4'-trichlorobiphenyl co-treated with 2,5,2',5'-tetrachlorobiphenyl co-treated with 2,4,5,2',5'-pentachlorobiphenyl co-treated with 2,2',3',4,4',5-hexachlorobiphenyl co-treated with 2,4,5,2',4',5'-hexachlorobiphenyl co-treated with PCB 180] results in increased expression of MBTD1 mRNA (PMID 25510870)
- [2,4,4'-trichlorobiphenyl co-treated with 2,5,2',5'-tetrachlorobiphenyl co-treated with 2,4,5,2',5'-pentachlorobiphenyl co-treated with 2,2',3',4,4',5-hexachlorobiphenyl co-treated with 2,4,5,2',4',5'-hexachlorobiphenyl co-treated with PCB 180] results in decreased expression of MCF2L mRNA (PMID 25510870)
- [2,4,4'-trichlorobiphenyl co-treated with 2,5,2',5'-tetrachlorobiphenyl co-treated with 2,4,5,2',5'-pentachlorobiphenyl co-treated with 2,2',3',4,4',5-hexachlorobiphenyl co-treated with 2,4,5,2',4',5'-hexachlorobiphenyl co-treated with PCB 180] results in increased expression of MCM10 mRNA (PMID 25510870)
- [2,4,4'-trichlorobiphenyl co-treated with 2,5,2',5'-tetrachlorobiphenyl co-treated with 2,4,5,2',5'-pentachlorobiphenyl co-treated with 2,2',3',4,4',5-hexachlorobiphenyl co-treated with 2,4,5,2',4',5'-hexachlorobiphenyl co-treated with PCB 180] results in increased expression of MCM2 mRNA (PMID 25510870)
- [2,4,4'-trichlorobiphenyl co-treated with 2,5,2',5'-tetrachlorobiphenyl co-treated with 2,4,5,2',5'-pentachlorobiphenyl co-treated with 2,2',3',4,4',5-hexachlorobiphenyl co-treated with 2,4,5,2',4',5'-hexachlorobiphenyl co-treated with PCB 180] results in increased expression of MCM3 mRNA (PMID 25510870)
- [2,4,4'-trichlorobiphenyl co-treated with 2,5,2',5'-tetrachlorobiphenyl co-treated with 2,4,5,2',5'-pentachlorobiphenyl co-treated with 2,2',3',4,4',5-hexachlorobiphenyl co-treated with 2,4,5,2',4',5'-hexachlorobiphenyl co-treated with PCB 180] results in increased expression of MCM4 mRNA (PMID 25510870)
- [2,4,4'-trichlorobiphenyl co-treated with 2,5,2',5'-tetrachlorobiphenyl co-treated with 2,4,5,2',5'-pentachlorobiphenyl co-treated with 2,2',3',4,4',5-hexachlorobiphenyl co-treated with 2,4,5,2',4',5'-hexachlorobiphenyl co-treated with PCB 180] results in increased expression of MCM5 mRNA (PMID 25510870)
- [2,4,4'-trichlorobiphenyl co-treated with 2,5,2',5'-tetrachlorobiphenyl co-treated with 2,4,5,2',5'-pentachlorobiphenyl co-treated with 2,2',3',4,4',5-hexachlorobiphenyl co-treated with 2,4,5,2',4',5'-hexachlorobiphenyl co-treated with PCB 180] results in increased expression of MCM6 mRNA (PMID 25510870)
- [2,4,4'-trichlorobiphenyl co-treated with 2,5,2',5'-tetrachlorobiphenyl co-treated with 2,4,5,2',5'-pentachlorobiphenyl co-treated with 2,2',3',4,4',5-hexachlorobiphenyl co-treated with 2,4,5,2',4',5'-hexachlorobiphenyl co-treated with PCB 180] results in decreased expression of MCPT4 mRNA (PMID 25510870)
- [2,4,4'-trichlorobiphenyl co-treated with 2,5,2',5'-tetrachlorobiphenyl co-treated with 2,4,5,2',5'-pentachlorobiphenyl co-treated with 2,2',3',4,4',5-hexachlorobiphenyl co-treated with 2,4,5,2',4',5'-hexachlorobiphenyl co-treated with PCB 180] results in increased expression of MCPT8 mRNA (PMID 25510870)
- [2,4,4'-trichlorobiphenyl co-treated with 2,5,2',5'-tetrachlorobiphenyl co-treated with 2,4,5,2',5'-pentachlorobiphenyl co-treated with 2,2',3',4,4',5-hexachlorobiphenyl co-treated with 2,4,5,2',4',5'-hexachlorobiphenyl co-treated with PCB 180] results in decreased expression of MCPT-PS1 mRNA (PMID 25510870)
- [2,4,4'-trichlorobiphenyl co-treated with 2,5,2',5'-tetrachlorobiphenyl co-treated with 2,4,5,2',5'-pentachlorobiphenyl co-treated with 2,2',3',4,4',5-hexachlorobiphenyl co-treated with 2,4,5,2',4',5'-hexachlorobiphenyl co-treated with PCB 180] results in decreased expression of MCTP1 mRNA (PMID 25510870)
- [2,4,4'-trichlorobiphenyl co-treated with 2,5,2',5'-tetrachlorobiphenyl co-treated with 2,4,5,2',5'-pentachlorobiphenyl co-treated with 2,2',3',4,4',5-hexachlorobiphenyl co-treated with 2,4,5,2',4',5'-hexachlorobiphenyl co-treated with PCB 180] results in decreased expression of MCU mRNA (PMID 25510870)
- [2,4,4'-trichlorobiphenyl co-treated with 2,5,2',5'-tetrachlorobiphenyl co-treated with 2,4,5,2',5'-pentachlorobiphenyl co-treated with 2,2',3',4,4',5-hexachlorobiphenyl co-treated with 2,4,5,2',4',5'-hexachlorobiphenyl co-treated with PCB 180] results in increased expression of MDGA1 mRNA (PMID 25510870)
- [2,4,4'-trichlorobiphenyl co-treated with 2,5,2',5'-tetrachlorobiphenyl co-treated with 2,4,5,2',5'-pentachlorobiphenyl co-treated with 2,2',3',4,4',5-hexachlorobiphenyl co-treated with 2,4,5,2',4',5'-hexachlorobiphenyl co-treated with PCB 180] results in decreased expression of ME3 mRNA (PMID 25510870)
- [2,4,4'-trichlorobiphenyl co-treated with 2,5,2',5'-tetrachlorobiphenyl co-treated with 2,4,5,2',5'-pentachlorobiphenyl co-treated with 2,2',3',4,4',5-hexachlorobiphenyl co-treated with 2,4,5,2',4',5'-hexachlorobiphenyl co-treated with PCB 180] results in increased expression of MELK mRNA (PMID 25510870)
- [2,4,4'-trichlorobiphenyl co-treated with 2,5,2',5'-tetrachlorobiphenyl co-treated with 2,4,5,2',5'-pentachlorobiphenyl co-treated with 2,2',3',4,4',5-hexachlorobiphenyl co-treated with 2,4,5,2',4',5'-hexachlorobiphenyl co-treated with PCB 180] results in increased expression of MEOX2 mRNA (PMID 25510870)
- [2,4,4'-trichlorobiphenyl co-treated with 2,5,2',5'-tetrachlorobiphenyl co-treated with 2,4,5,2',5'-pentachlorobiphenyl co-treated with 2,2',3',4,4',5-hexachlorobiphenyl co-treated with 2,4,5,2',4',5'-hexachlorobiphenyl co-treated with PCB 180] results in decreased expression of METRN mRNA (PMID 25510870)
- [2,4,4'-trichlorobiphenyl co-treated with 2,5,2',5'-tetrachlorobiphenyl co-treated with 2,4,5,2',5'-pentachlorobiphenyl co-treated with 2,2',3',4,4',5-hexachlorobiphenyl co-treated with 2,4,5,2',4',5'-hexachlorobiphenyl co-treated with PCB 180] results in increased expression of MEX3A mRNA (PMID 25510870)
- [2,4,4'-trichlorobiphenyl co-treated with 2,5,2',5'-tetrachlorobiphenyl co-treated with 2,4,5,2',5'-pentachlorobiphenyl co-treated with 2,2',3',4,4',5-hexachlorobiphenyl co-treated with 2,4,5,2',4',5'-hexachlorobiphenyl co-treated with PCB 180] results in increased expression of MEX3B mRNA (PMID 25510870)
- [2,4,4'-trichlorobiphenyl co-treated with 2,5,2',5'-tetrachlorobiphenyl co-treated with 2,4,5,2',5'-pentachlorobiphenyl co-treated with 2,2',3',4,4',5-hexachlorobiphenyl co-treated with 2,4,5,2',4',5'-hexachlorobiphenyl co-treated with PCB 180] results in decreased expression of MFAP3L mRNA (PMID 25510870)
- [2,4,4'-trichlorobiphenyl co-treated with 2,5,2',5'-tetrachlorobiphenyl co-treated with 2,4,5,2',5'-pentachlorobiphenyl co-treated with 2,2',3',4,4',5-hexachlorobiphenyl co-treated with 2,4,5,2',4',5'-hexachlorobiphenyl co-treated with PCB 180] results in increased expression of MFAP4 mRNA (PMID 25510870)
- [2,4,4'-trichlorobiphenyl co-treated with 2,5,2',5'-tetrachlorobiphenyl co-treated with 2,4,5,2',5'-pentachlorobiphenyl co-treated with 2,2',3',4,4',5-hexachlorobiphenyl co-treated with 2,4,5,2',4',5'-hexachlorobiphenyl co-treated with PCB 180] results in decreased expression of MFSD4A mRNA (PMID 25510870)
- [2,4,4'-trichlorobiphenyl co-treated with 2,5,2',5'-tetrachlorobiphenyl co-treated with 2,4,5,2',5'-pentachlorobiphenyl co-treated with 2,2',3',4,4',5-hexachlorobiphenyl co-treated with 2,4,5,2',4',5'-hexachlorobiphenyl co-treated with PCB 180] results in decreased expression of MGAT4E mRNA (PMID 25510870)
- [2,4,4'-trichlorobiphenyl co-treated with 2,5,2',5'-tetrachlorobiphenyl co-treated with 2,4,5,2',5'-pentachlorobiphenyl co-treated with 2,2',3',4,4',5-hexachlorobiphenyl co-treated with 2,4,5,2',4',5'-hexachlorobiphenyl co-treated with PCB 180] results in decreased expression of MGAT5 mRNA (PMID 25510870)
- [2,4,4'-trichlorobiphenyl co-treated with 2,5,2',5'-tetrachlorobiphenyl co-treated with 2,4,5,2',5'-pentachlorobiphenyl co-treated with 2,2',3',4,4',5-hexachlorobiphenyl co-treated with 2,4,5,2',4',5'-hexachlorobiphenyl co-treated with PCB 180] results in decreased expression of MGST3 mRNA (PMID 25510870)
- [2,4,4'-trichlorobiphenyl co-treated with 2,5,2',5'-tetrachlorobiphenyl co-treated with 2,4,5,2',5'-pentachlorobiphenyl co-treated with 2,2',3',4,4',5-hexachlorobiphenyl co-treated with 2,4,5,2',4',5'-hexachlorobiphenyl co-treated with PCB 180] results in increased expression of MHRT mRNA (PMID 25510870)
- [2,4,4'-trichlorobiphenyl co-treated with 2,5,2',5'-tetrachlorobiphenyl co-treated with 2,4,5,2',5'-pentachlorobiphenyl co-treated with 2,2',3',4,4',5-hexachlorobiphenyl co-treated with 2,4,5,2',4',5'-hexachlorobiphenyl co-treated with PCB 180] results in decreased expression of MICAL2 mRNA (PMID 25510870)
- [2,4,4'-trichlorobiphenyl co-treated with 2,5,2',5'-tetrachlorobiphenyl co-treated with 2,4,5,2',5'-pentachlorobiphenyl co-treated with 2,2',3',4,4',5-hexachlorobiphenyl co-treated with 2,4,5,2',4',5'-hexachlorobiphenyl co-treated with PCB 180] results in increased expression of MIR17HG mRNA (PMID 25510870)
- [2,4,4'-trichlorobiphenyl co-treated with 2,5,2',5'-tetrachlorobiphenyl co-treated with 2,4,5,2',5'-pentachlorobiphenyl co-treated with 2,2',3',4,4',5-hexachlorobiphenyl co-treated with 2,4,5,2',4',5'-hexachlorobiphenyl co-treated with PCB 180] results in increased expression of MIRG mRNA (PMID 25510870)
- [2,4,4'-trichlorobiphenyl co-treated with 2,5,2',5'-tetrachlorobiphenyl co-treated with 2,4,5,2',5'-pentachlorobiphenyl co-treated with 2,2',3',4,4',5-hexachlorobiphenyl co-treated with 2,4,5,2',4',5'-hexachlorobiphenyl co-treated with PCB 180] results in increased expression of MIS18A mRNA (PMID 25510870)
- [2,4,4'-trichlorobiphenyl co-treated with 2,5,2',5'-tetrachlorobiphenyl co-treated with 2,4,5,2',5'-pentachlorobiphenyl co-treated with 2,2',3',4,4',5-hexachlorobiphenyl co-treated with 2,4,5,2',4',5'-hexachlorobiphenyl co-treated with PCB 180] results in increased expression of MKI67 mRNA (PMID 25510870)
- [2,4,4'-trichlorobiphenyl co-treated with 2,5,2',5'-tetrachlorobiphenyl co-treated with 2,4,5,2',5'-pentachlorobiphenyl co-treated with 2,2',3',4,4',5-hexachlorobiphenyl co-treated with 2,4,5,2',4',5'-hexachlorobiphenyl co-treated with PCB 180] results in decreased expression of MLIP mRNA (PMID 25510870)
- [2,4,4'-trichlorobiphenyl co-treated with 2,5,2',5'-tetrachlorobiphenyl co-treated with 2,4,5,2',5'-pentachlorobiphenyl co-treated with 2,2',3',4,4',5-hexachlorobiphenyl co-treated with 2,4,5,2',4',5'-hexachlorobiphenyl co-treated with PCB 180] results in increased expression of MLXIP mRNA (PMID 25510870)
- [2,4,4'-trichlorobiphenyl co-treated with 2,5,2',5'-tetrachlorobiphenyl co-treated with 2,4,5,2',5'-pentachlorobiphenyl co-treated with 2,2',3',4,4',5-hexachlorobiphenyl co-treated with 2,4,5,2',4',5'-hexachlorobiphenyl co-treated with PCB 180] results in decreased expression of MMAB mRNA (PMID 25510870)
- [2,4,4'-trichlorobiphenyl co-treated with 2,5,2',5'-tetrachlorobiphenyl co-treated with 2,4,5,2',5'-pentachlorobiphenyl co-treated with 2,2',3',4,4',5-hexachlorobiphenyl co-treated with 2,4,5,2',4',5'-hexachlorobiphenyl co-treated with PCB 180] results in decreased expression of MMP27 mRNA (PMID 25510870)
- [2,4,4'-trichlorobiphenyl co-treated with 2,5,2',5'-tetrachlorobiphenyl co-treated with 2,4,5,2',5'-pentachlorobiphenyl co-treated with 2,2',3',4,4',5-hexachlorobiphenyl co-treated with 2,4,5,2',4',5'-hexachlorobiphenyl co-treated with PCB 180] results in increased expression of MMP28 mRNA (PMID 25510870)
- [2,4,4'-trichlorobiphenyl co-treated with 2,5,2',5'-tetrachlorobiphenyl co-treated with 2,4,5,2',5'-pentachlorobiphenyl co-treated with 2,2',3',4,4',5-hexachlorobiphenyl co-treated with 2,4,5,2',4',5'-hexachlorobiphenyl co-treated with PCB 180] results in decreased expression of MOBP mRNA (PMID 25510870)
- [2,4,4'-trichlorobiphenyl co-treated with 2,5,2',5'-tetrachlorobiphenyl co-treated with 2,4,5,2',5'-pentachlorobiphenyl co-treated with 2,2',3',4,4',5-hexachlorobiphenyl co-treated with 2,4,5,2',4',5'-hexachlorobiphenyl co-treated with PCB 180] results in decreased expression of MOGAT1 mRNA (PMID 25510870)
- [2,4,4'-trichlorobiphenyl co-treated with 2,5,2',5'-tetrachlorobiphenyl co-treated with 2,4,5,2',5'-pentachlorobiphenyl co-treated with 2,2',3',4,4',5-hexachlorobiphenyl co-treated with 2,4,5,2',4',5'-hexachlorobiphenyl co-treated with PCB 180] results in decreased expression of MPTX1 mRNA (PMID 25510870)
- [2,4,4'-trichlorobiphenyl co-treated with 2,5,2',5'-tetrachlorobiphenyl co-treated with 2,4,5,2',5'-pentachlorobiphenyl co-treated with 2,2',3',4,4',5-hexachlorobiphenyl co-treated with 2,4,5,2',4',5'-hexachlorobiphenyl co-treated with PCB 180] results in decreased expression of MRAP2 mRNA (PMID 25510870)
- [2,4,4'-trichlorobiphenyl co-treated with 2,5,2',5'-tetrachlorobiphenyl co-treated with 2,4,5,2',5'-pentachlorobiphenyl co-treated with 2,2',3',4,4',5-hexachlorobiphenyl co-treated with 2,4,5,2',4',5'-hexachlorobiphenyl co-treated with PCB 180] results in increased expression of MRGPRA4 mRNA (PMID 25510870)
- [2,4,4'-trichlorobiphenyl co-treated with 2,5,2',5'-tetrachlorobiphenyl co-treated with 2,4,5,2',5'-pentachlorobiphenyl co-treated with 2,2',3',4,4',5-hexachlorobiphenyl co-treated with 2,4,5,2',4',5'-hexachlorobiphenyl co-treated with PCB 180] results in decreased expression of MRGPRB1 mRNA (PMID 25510870)
- [2,4,4'-trichlorobiphenyl co-treated with 2,5,2',5'-tetrachlorobiphenyl co-treated with 2,4,5,2',5'-pentachlorobiphenyl co-treated with 2,2',3',4,4',5-hexachlorobiphenyl co-treated with 2,4,5,2',4',5'-hexachlorobiphenyl co-treated with PCB 180] results in increased expression of MRGPRX2 mRNA (PMID 25510870)
- [2,4,4'-trichlorobiphenyl co-treated with 2,5,2',5'-tetrachlorobiphenyl co-treated with 2,4,5,2',5'-pentachlorobiphenyl co-treated with 2,2',3',4,4',5-hexachlorobiphenyl co-treated with 2,4,5,2',4',5'-hexachlorobiphenyl co-treated with PCB 180] results in decreased expression of MROH7 mRNA (PMID 25510870)
- [2,4,4'-trichlorobiphenyl co-treated with 2,5,2',5'-tetrachlorobiphenyl co-treated with 2,4,5,2',5'-pentachlorobiphenyl co-treated with 2,2',3',4,4',5-hexachlorobiphenyl co-treated with 2,4,5,2',4',5'-hexachlorobiphenyl co-treated with PCB 180] results in decreased expression of MS4A13 mRNA (PMID 25510870)
- [2,4,4'-trichlorobiphenyl co-treated with 2,5,2',5'-tetrachlorobiphenyl co-treated with 2,4,5,2',5'-pentachlorobiphenyl co-treated with 2,2',3',4,4',5-hexachlorobiphenyl co-treated with 2,4,5,2',4',5'-hexachlorobiphenyl co-treated with PCB 180] results in decreased expression of MSH4 mRNA (PMID 25510870)
- [2,4,4'-trichlorobiphenyl co-treated with 2,5,2',5'-tetrachlorobiphenyl co-treated with 2,4,5,2',5'-pentachlorobiphenyl co-treated with 2,2',3',4,4',5-hexachlorobiphenyl co-treated with 2,4,5,2',4',5'-hexachlorobiphenyl co-treated with PCB 180] results in increased expression of MSH6 mRNA (PMID 25510870)
- [2,4,4'-trichlorobiphenyl co-treated with 2,5,2',5'-tetrachlorobiphenyl co-treated with 2,4,5,2',5'-pentachlorobiphenyl co-treated with 2,2',3',4,4',5-hexachlorobiphenyl co-treated with 2,4,5,2',4',5'-hexachlorobiphenyl co-treated with PCB 180] results in increased expression of MSR1 mRNA (PMID 25510870)
- [2,4,4'-trichlorobiphenyl co-treated with 2,5,2',5'-tetrachlorobiphenyl co-treated with 2,4,5,2',5'-pentachlorobiphenyl co-treated with 2,2',3',4,4',5-hexachlorobiphenyl co-treated with 2,4,5,2',4',5'-hexachlorobiphenyl co-treated with PCB 180] results in increased expression of MSS51 mRNA (PMID 25510870)
- [2,4,4'-trichlorobiphenyl co-treated with 2,5,2',5'-tetrachlorobiphenyl co-treated with 2,4,5,2',5'-pentachlorobiphenyl co-treated with 2,2',3',4,4',5-hexachlorobiphenyl co-treated with 2,4,5,2',4',5'-hexachlorobiphenyl co-treated with PCB 180] results in decreased expression of MTAG2 mRNA (PMID 25510870)
- [2,4,4'-trichlorobiphenyl co-treated with 2,5,2',5'-tetrachlorobiphenyl co-treated with 2,4,5,2',5'-pentachlorobiphenyl co-treated with 2,2',3',4,4',5-hexachlorobiphenyl co-treated with 2,4,5,2',4',5'-hexachlorobiphenyl co-treated with PCB 180] results in increased expression of MTHFR mRNA (PMID 25510870)
- [2,4,4'-trichlorobiphenyl co-treated with 2,5,2',5'-tetrachlorobiphenyl co-treated with 2,4,5,2',5'-pentachlorobiphenyl co-treated with 2,2',3',4,4',5-hexachlorobiphenyl co-treated with 2,4,5,2',4',5'-hexachlorobiphenyl co-treated with PCB 180] results in decreased expression of MTM1 mRNA (PMID 25510870)
- [2,4,4'-trichlorobiphenyl co-treated with 2,5,2',5'-tetrachlorobiphenyl co-treated with 2,4,5,2',5'-pentachlorobiphenyl co-treated with 2,2',3',4,4',5-hexachlorobiphenyl co-treated with 2,4,5,2',4',5'-hexachlorobiphenyl co-treated with PCB 180] results in increased expression of MTMR14 mRNA (PMID 25510870)
